Caption: Proposed biosynthetic pathway of compounds 1–5. SAM: S-adenosylmethionine.
Paper: New Naphtho-γ-Pyrones Isolated from Marine-Derived Fungus Penicillium sp. HK1-22 and Their Antimicrobial Activities. Yao-Yao Zheng, et al. Mar Drugs. 2019 Jun;17(6):322. PMC6627118, SF1
Pathway figure: Proposed biosynthetic pathway of compounds 1–5
